Pathway figure: The heterologous pathway produces mevalonate from acetyl-CoA in three biochemical steps
Paper: Application of Functional Genomics to Pathway Optimization for Increased Isoprenoid Production . Lance Kizer, et al. Appl Environ Microbiol. 2008 May;74(10):3229-3241. PMC2394933, F1

Caption: (A) The heterologous pathway produces mevalonate from acetyl-CoA in three biochemical steps. The data presented in this article show that the growth inhibition associated with the pathway intermediate HMG-CoA is due to inhibition of malonyl-CoA:ACP transacylase (FabD) in E. coli's type II FAB pathway. The inhibition of the FAB pathway invokes a generalized stress response in the mevalonate-producing strain. As can be seen, the heterologous intermediate is similar in structure to malonyl-CoA, the native substrate for FabD. Abbreviations: A-CoA, acetyl-CoA; AA-CoA, acetoacetyl-CoA; HMG-CoA, hydroxymethylglutaryl-CoA; G6P, glucose-6-phosphate; FDP, fructose-1,6-bisphosphate; G3P, glyceraldehyde-3-phosphate; DHAP, dihydroxyacetone phosphate; PEP, phosphoenolpyruvate. (B) Genes of the heterologous mevalonate-producing pathway in E. coli as well as the inactive-pathway control, which due to a point mutation in ERG13, cannot produce HMG-CoA or mevalonate. Abbreviations: atoB, acetoacetyl-CoA thiolase gene; Erg13, HMG-CoA synthase gene; tHMGR, truncated HMG-CoA reductase gene; Erg13(C159A), inactive HMG-CoA synthase gene.
